Acepromazine
Canis lupus familiaris, Comparative Toxicogenomics Database, MeSH D000075

Effects on cell and tissue processes:
- Acepromazine inhibits the reaction [Phenylephrine results in increased regulation of blood pressure], in Blood Vessels (PMID 6307097)
- Atropine inhibits the reaction [Acepromazine inhibits the reaction [Phenylephrine results in increased regulation of blood pressure]], in Blood Vessels (PMID 6307097)
